CTP biosynthesis via de novo pathway in Rhizobium etli (strain ATCC 51251 / DSM 11541 / JCM 21823 / NBRC 15573 / CFN 42)

Class: Pyrimidine metabolism

Sub-pathway: UDP from UMP (UMPK route)
Step 1 of 1: Uridylate kinase, gene pyrH (RHE_CH01915), UniProt Q2K8Y5, EC 2.7.4.22
  UMP + ATP = UDP + ADP [RHEA:24400]
  Regulation: Allosterically activated by GTP. Inhibited by UTP.
  Location: Cytoplasm
  Evidence for the pathway: by sequence model

Sub-pathway: CTP from UDP
Step 2 of 2: CTP synthase, gene pyrG (RHE_CH02184), UniProt Q2K871, EC 6.3.4.2
  UTP + L-glutamine + ATP + H2O = CTP + L-glutamate + ADP + phosphate + 2 H(+) [RHEA:26426]
  L-glutamine + H2O = L-glutamate + NH4(+) [RHEA:15889]
  UTP + NH4(+) + ATP = CTP + ADP + phosphate + 2 H(+) [RHEA:16597]
  Regulation: Allosterically activated by GTP, when glutamine is the substrate; GTP has no effect on the reaction when ammonia is the substrate. The allosteric effector GTP functions by stabilizing the protein conformation that binds the tetrahedral intermediate(s) formed during glutamine hydrolysis. Inhibited by the product CTP, via allosteric rather than competitive inhibition.
  Function: Catalyzes the ATP-dependent amination of UTP to CTP with either L-glutamine or ammonia as the source of nitrogen. Regulates intracellular CTP levels through interactions with the four ribonucleotide triphosphates.
  Evidence for the pathway: by sequence model
